EC 3.4.22.2: papain (BRENDA) (part 4 of 7)
Reaction: Hydrolysis of proteins with broad specificity for peptide bonds, but preference for an amino acid bearing a large hydrophobic side chain at the P2 position. Does not accept Val in P1'

KM (continued):
- 0.2 mM for methyl red-Abu-Ala-Pro-Val-Lys-Lys(N5-(5-carboxyfluorescein))-NH2 (at pH 7.4, in 100 mM phosphate-buffered saline); Carica papaya [Diaz-Mochon 2009]
- 0.2 mM for methyl red-Abu-Ala-Pro-Val-Lys-Lys(N5-(5-carboxyfluorescein))-NH2 (pH 7.4); Carica papaya [Diaz-Mochon 2009]
- 0.221 mM for benzyl-Phe-Val-Arg-4-nitroanilide (tartaric buffer containing 12% ethanol, pH 3.2, 25°C, papain from papaya latex); Carica papaya [Esti 2013]
- 0.28 mM for benzyl-Phe-Val-Arg-4-nitroanilide (McIlvaine buffer, pH 3.2, 25°C, papain from papaya latex); Carica papaya [Esti 2013]
- 0.285 mM for benzyl-Phe-Val-Arg-4-nitroanilide (McIlvaine buffer, pH 3.2, 25°C, papain from ripe fruit); Carica papaya [Esti 2013]
- 0.3 mM for benzoyl-thiocarbamic acid methyl ester; Carica papaya [Storer 1985]
- 0.301 mM for N-benzoyl-Gly methyl thiono ester; Carica papaya [Storer 1985]
- 0.344 mM for benzyl-Phe-Val-Arg-4-nitroanilide (McIlvaine buffer + 12% ethanol, pH 3.2, 25°C, papain from papaya latex); Carica papaya [Esti 2013]
- 0.4 mM for benzyloxycarbonyl-L-Phe-L-Arg 4-methylcoumarin-7-amide (recombinant wild-type enzyme); Carica papaya [Menard 1990]
- 0.42 mM for benzyloxycarbonyl-L-Phe-L-Arg 4-methylcoumarin-7-amide (commercial enzyme preparation); Carica papaya [Menard 1990]
- 0.43 mM for benzyloxycarbonyl-Phe-Arg 4-methylcoumarin-7-amide (mutant enzyme V133A/V157G/S205E); Carica papaya [Khouri 1991]
- 0.464 mM for benzyl-Phe-Val-Arg-4-nitroanilide (tartaric buffer containing 12% ethanol, pH 3.2, 25°C, papain from ripe fruit); Carica papaya [Esti 2013]
- 0.616 mM for benzyl-Phe-Val-Arg-4-nitroanilide (McIlvaine buffer + 12% ethanol, pH 3.2, 25°C, papain from ripe fruit); Carica papaya [Esti 2013]
- 0.73 mM for ubiquitin-7-amido-4-trifluoromethylcoumarin (pH not specified in the publication, 30°C, PLpro(1541-1858, DNA fragment)); Alphacoronavirus [Chou 2012]
- 0.77 mM for benzoyl-thiocarbamic acid; Carica papaya [Storer 1985]
- 0.94 mM for benzyloxycarbonyl-Arg-Arg 4-methylcoumarin-7-amide (mutant enzyme V133A/S205E); Carica papaya [Khouri 1991]
- 1.296 mM for benzyloxycarbonyl-citrullyl-Arg 4-methylcoumarin-7-amide (mutant enzyme V133A/S205E); Carica papaya [Khouri 1991]
- 1.48 mM for benzyloxycarbonyl-Phe-Arg 4-methylcoumarin-7-amide; Carica papaya [Khouri 1991]
- 1.765 mM for Dabcyl-Lys-Phe-Gly-Gly-Ala-Ala-Edans (pH 6.8, 40°C, in presence of 5% dimethylformamide); Carica papaya [Szabelski 2001a]
- 1.8 mM for benzyloxycarbonyl-L-citrullyl-L-Arg 4-methylcoumarin-7-amide (mutant enzyme D158N); Carica papaya [Menard 1990]
- 1.84 mM for ubiquitin-7-amido-4-trifluoromethylcoumarin (pH not specified in the publication, 30°C, PLpro(1600-1858, DNA fragment)); Alphacoronavirus [Chou 2012]
- 10 mM for Nalpha-benzoyl-L-citrulline methyl ester; Carica papaya [Glazer 1971]
- 15 mM for Nalpha-benzoyl-L-Arg ethyl ester; Carica papaya [Burke 1974]
- 16 mM for benzoyl-thiocarbamic acid ethyl ester; Carica papaya [Storer 1985]
- 18 mM for Nalpha-benzoyl-L-Arg ethyl ester; Carica papaya [Blumberg 1970]
- 18 mM for Nalpha-benzoyl-L-Arg ethyl ester (at 37°C); Carica papaya [Glazer 1971]
- 18.2 mM for Nalpha-benzoyl-L-Arg ethyl ester; Carica papaya [Brocklehurst 1973]
- 18.54 mM for Nalpha-benzoyl-Gly methyl ester; Carica papaya [Storer 1985]
- 2.03 mM for benzyloxycarbonyl-citrullyl-Arg 4-methylcoumarin-7-amide (mutant enzyme V133A/V157G/S205E); Carica papaya [Khouri 1991]
- 2.27 mM for benzyloxycarbonyl-Arg-Arg 4-methylcoumarin-7-amide; Carica papaya [Khouri 1991]
- 20 mM for Nalpha-benzyloxycarbonyl-L-histidinamide; Carica papaya [Glazer 1971]
- 21 mM for N-benzoylglycinamide (38°C); Carica papaya [Glazer 1971]
- 21.8 mM for N-benzoyl-Gly methyl ester; Carica papaya [Storer 1985]
- 23 mM for Nalpha-benzoyl-L-Arg ethyl ester (at 25°C); Carica papaya [Glazer 1971]
- 32 mM for Nalpha-benzoyl-L-argininamide (25°C); Carica papaya [Glazer 1971]
- 320 mM for N-benzyloxycarbonyl-Gly-Gly; Carica papaya [Glazer 1971]
- 40 mM for Nalpha-benzoyl-L-argininamide (38°C); Carica papaya [Glazer 1971]
- 5.6 mM for benzyloxycarbonyl-Arg-Arg 4-methylcoumarin-7-amide (mutant enzyme V133A/V157G/S205E); Carica papaya [Khouri 1991]
- 530.7 mM for casein (cotton-immobilized papain modified by pyromellitic anhydride, pH 8.0, 45°C); Carica papaya [Xue 2009]
- 6.63 mM for N-(beta-phenylpropionyl)Gly methyl ester; Carica papaya [Storer 1985]
- 700.5 mM for casein (cotton-immobilized papain modified by 1,2,4-benzenetricarboxylic anhydride, pH 8.0, 45°C); Carica papaya [Xue 2009]
- 812.1 mM for casein (cotton-immobilized unmodified papain, pH 8.0, 45°C); Carica papaya [Xue 2009]
- for casein (0.245 g/ml (soluble enzyme), 0.252 g/ml (papain immobilized on hybrid nanoflowers), pH 7.4, 37°C); Carica papaya [Zhang 2016]
- for casein (the Km value of the papain immobilized on multi-walled carbon nanotubes experiences a slight increase, which suggests that the multi-walled carbon nanotubes do not significantly hinder the access of papain to substrate or release of product); Carica papaya [Homaei 2017]

kcat:
- kcat (casein) for immobilized papain is much lower than for free papain; Carica papaya [Alpay 2015]
- 0.00000028 s-1 for casein (papain immobilized on sepharose 6B, pH 7.5, 22°C); Carica papaya [Homaei 2010]
- 0.00000035 s-1 for casein (papain immobilized on sepharose 6B in presence of 200 mM cysteine, pH 7.5, 22°C); Carica papaya [Homaei 2010]
- 0.00000045 s-1 for casein (free papain, pH 7.5, 22°C); Carica papaya [Homaei 2010]
- 0.0000038 s-1 for casein (pH 9, 20°C, immobilized papain); Carica papaya [Homaei 2014]
- 0.0000046 s-1 for casein (pH 9, 20°C, free papain); Carica papaya [Homaei 2014]
- 0.0102 s-1 for casein (enzyme immobilized by covalent attachment on Sepharose 6B activated by using cyanogen bromide, pH 7.5, 23°C); Carica papaya [Homaei 2015]
- 0.0162 s-1 for casein (soluble enzyme, pH 7.5, 23°C); Carica papaya [Homaei 2015]
- 0.03-0.55 s-1 for Dabcyl-Lys-Phe-Gly-Gly-Ala-Ala-Edans (pH 6.8, 40°C, in presence of 5% methanol); Carica papaya [Szabelski 2001a]
- 0.064 s-1 for benzoyl-thiocarbamic acid methyl ester; Carica papaya [Storer 1985]
- 0.41 s-1 for Dabcyl-Lys-Phe-Gly-Gly-Ala-Ala-Edans (pH 6.8, 40°C, in presence of 0.6% dimethylformamide); Carica papaya [Szabelski 2001a]
- 0.42 s-1 for benzyloxycarbonyl-citrullyl-Arg 4-methylcoumarin-7-amide (mutant enzyme V133A/V157G/S205E); Carica papaya [Khouri 1991]
- 0.79 s-1 for benzyloxycarbonyl-Arg-Arg 4-methylcoumarin-7-amide (mutant enzyme V133A/V157G/S205E); Carica papaya [Khouri 1991]
- 0.79 s-1 for ubiquitin-7-amido-4-trifluoromethylcoumarin (pH not specified in the publication, 30°C, PLpro(1541-1858, DNA fragment)); Alphacoronavirus [Chou 2012]
- 0.833 s-1 for Dabcyl-Lys-Phe-Gly-Gly-Ala-Ala-Edans (pH 6.8, 40°C); Carica papaya [Szabelski 2001b]
- 0.96 s-1 for ubiquitin-7-amido-4-trifluoromethylcoumarin (pH not specified in the publication, 30°C, PLpro(1600-1858, DNA fragment)); Alphacoronavirus [Chou 2012]
- 1.18 s-1 for benzyloxycarbonyl-Arg-Arg 4-methylcoumarin-7-amide; Carica papaya [Khouri 1991]
- 1.386 s-1 for casein (cotton-immobilized papain modified by pyromellitic anhydride, pH 8.0, 45°C); Carica papaya [Xue 2009]
- 1.5 s-1 for casein (enzyme immobilized on multi-walled carbon nanotubes, pH 7.5, 23°C); Carica papaya [Homaei 2017]
- 1.604 s-1 for casein (cotton-immobilized papain modified by 1,2,4-benzenetricarboxylic anhydride, pH 8.0, 45°C); Carica papaya [Xue 2009]
- 1.7 s-1 for casein (soluble enzyme, pH 7.5, 23°C); Carica papaya [Homaei 2017]
- 1.79 s-1 for casein (cotton-immobilized unmodified papain, pH 8.0, 45°C); Carica papaya [Xue 2009]
- 1503 s-1 for methyl red-Abu-Ser-Ala-Pro-Val-Lys-Ala-Lys(N6-(5-carboxyfluorescein))-NH2 (at pH 7.4, in 100 mM phosphate-buffered saline); Carica papaya [Diaz-Mochon 2009]
- 16.4 s-1 for Nalpha-benzoyl-L-Arg ethyl ester; Carica papaya [Brocklehurst 1973]
- 16.9 s-1 for benzyloxycarbonyl-Phe-Arg 4-methylcoumarin-7-amide (mutant enzyme V133A/S205E); Carica papaya [Khouri 1991]
- 1773 s-1 for methyl red-Abu-Ala-Pro-Val-Lys-Lys(N5-(5-carboxyfluorescein))-NH2 (at pH 7.4, in 100 mM phosphate-buffered saline); Carica papaya [Diaz-Mochon 2009]
- 180 s-1 for benzyl-Phe-Val-Arg-4-nitroanilide (McIlvaine buffer, pH 3.2, 25°C, papain from ripe fruit); Carica papaya [Esti 2013]
- 189 s-1 for benzyl-Phe-Val-Arg-4-nitroanilide (McIlvaine buffer, pH 3.2, 25°C, papain from papaya latex); Carica papaya [Esti 2013]
- 2.77 s-1 for Dabcyl-Lys-Phe-Gly-Gly-Ala-Ala-Edans (pH 6.8, 40°C, in presence of 1% methanol); Carica papaya [Szabelski 2001a]
- 2.78 s-1 for benzyloxycarbonyl-Phe-Arg 4-methylcoumarin-7-amide (mutant enzyme V133A/V157G/S205E); Carica papaya [Khouri 1991]
- 215 s-1 for benzyl-Phe-Val-Arg-4-nitroanilide (McIlvaine buffer + 12% ethanol, pH 3.2, 25°C, papain from papaya latex); Carica papaya [Esti 2013]
- 217 s-1 for benzyl-Phe-Val-Arg-4-nitroanilide (tartaric buffer containing 12% ethanol, pH 3.2, 25°C, papain from papaya latex); Carica papaya [Esti 2013]
- 24 s-1 for Nalpha-benzoyl-L-Arg ethyl ester; Carica papaya [Burke 1974]
- 243 s-1 for methyl red-Abu-Ser-Ala-Pro-Val-Lys-Ala-Lys(N6-(5-carboxyfluorescein))-NH2 (at pH 6.2, in 10 mM sodium acetate, 0.1 mM EDTA and 1 mM cysteine); Carica papaya [Diaz-Mochon 2009]
- 28.5 s-1 for Nalpha-benzoyl-L-Arg ethyl ester; Carica papaya [Blumberg 1970]
- 290 s-1 for benzyl-Phe-Val-Arg-4-nitroanilide (McIlvaine buffer + 12% ethanol, pH 3.2, 25°C, papain from ripe fruit); Carica papaya [Esti 2013]
- 3-6 s-1 for Dabcyl-Lys-Phe-Gly-Gly-Ala-Ala-Edans (pH 6.8, 40°C, in presence of 1% methanol); Carica papaya [Szabelski 2001a]
- 3.4 s-1 for benzoyl-thiocarbamic acid ethyl ester; Carica papaya [Storer 1985]
- 3.48 s-1 for N-benzoyl-Gly methyl ester; Carica papaya [Storer 1985]
- 309 s-1 for benzyl-Phe-Val-Arg-4-nitroanilide (tartaric buffer containing 12% ethanol, pH 3.2, 25°C, papain from ripe fruit); Carica papaya [Esti 2013]
- 3340 s-1 for benzoyl-thiocarbamic acid; Carica papaya [Storer 1985]
- 35.6 s-1 for N-alpha-benzyloxycarbonyl-L-lysine 4-nitrophenyl ester (pH 6.5, 27°C); Carica papaya [Chalabi 2014]
- 41.6 s-1 for benzyloxycarbonyl-Phe-Arg 4-methylcoumarin-7-amide; Carica papaya [Khouri 1991]
- 475 s-1 for methyl red-Abu-Ala-Pro-Val-Lys-Lys(N5-(5-carboxyfluorescein))-NH2 (at pH 6.2, in 10 mM sodium acetate, 0.1 mM EDTA and 1 mM cysteine); Carica papaya [Diaz-Mochon 2009]
- 5.67 s-1 for benzyloxycarbonyl-citrullyl-Arg 4-methylcoumarin-7-amide (mutant enzyme V133A/S205E); Carica papaya [Khouri 1991]
- 51 s-1 for benzyloxycarbonyl-L-Phe-L-Arg-7-amido-4-methylcoumarin (recombinant wild-type enzyme); Carica papaya [Menard 1990]
- 52 s-1 for benzyloxycarbonyl-L-Phe-L-Arg-7-amido-4-methylcoumarin (commercial enzyme preparation); Carica papaya [Menard 1990]
- 6.86 s-1 for Dabcyl-Lys-Phe-Gly-Gly-Ala-Ala-Edans (pH 6.8, 40°C, in presence of 5% methanol); Carica papaya [Szabelski 2001a]
- 8.14 s-1 for benzyloxycarbonyl-citrullyl-Arg 4-methylcoumarin-7-amide (mutant enzyme V133A/V157G/S205E); Carica papaya [Khouri 1991]
- 9.3 s-1 for benzyloxycarbonyl-Arg-Arg 4-methylcoumarin-7-amide (mutant enzyme V133A/S205E); Carica papaya [Khouri 1991]

kcat/KM:
- 0.00035 mM-1 s-1 for casein (papain immobilized on sepharose 6B, pH 7.5, 22°C); Carica papaya [Homaei 2010]
- 0.00061 mM-1 s-1 for casein (papain immobilized on sepharose 6B in presence of 200 mM cysteine, pH 7.5, 22°C); Carica papaya [Homaei 2010]
- 0.00064 mM-1 s-1 for casein (free papain, pH 7.5, 22°C); Carica papaya [Homaei 2010]
- 0.0058 mM-1 s-1 for casein (pH 9, 20°C, immobilized papain); Carica papaya [Homaei 2014]
- 0.0076 mM-1 s-1 for casein (pH 9, 20°C, free papain); Carica papaya [Homaei 2014]
- 0.52 mM-1 s-1 for ubiquitin-7-amido-4-trifluoromethylcoumarin (pH not specified in the publication, 30°C, PLpro(1600-1858, DNA fragment)); Alphacoronavirus [Chou 2012]
- 1.08 mM-1 s-1 for ubiquitin-7-amido-4-trifluoromethylcoumarin (pH not specified in the publication, 30°C, PLpro(1541-1858, DNA fragment)); Alphacoronavirus [Chou 2012]
- 16700 mM-1 s-1 for N-alpha-benzyloxycarbonyl-L-lysine 4-nitrophenyl ester (pH 6.5, 27°C); Carica papaya [Chalabi 2014]
- 230.8 mM-1 s-1 for casein (enzyme immobilized on multi-walled carbon nanotubes, pH 7.5, 23°C); Carica papaya [Homaei 2017]
- 269.8 mM-1 s-1 for casein (soluble enzyme, pH 7.5, 23°C); Carica papaya [Homaei 2017]

Specific activity:
- 1,2,4-benzenetricarboxylic papain has 97.73% relative activity compared to the unmodified enzyme; Carica papaya [Xue 2009]
- Papain from latex shows a significantly higher and stable catalytic activityrespect to fruit papain; Carica papaya [Esti 2013]
- activity decreases with increasing ethanol content, papain from papaya latex is less sensitive to ethanol; Carica papaya [Esti 2013]
- growth inhibition of Bacillus cereus strain F4810 and Escherichia coli strain D21 via the chitosanolytic activity of the enzyme; Carica papaya [Vishu Kumar 2005]
- pyromellitic papain has 95.88% relative activity compared to the unmodified enzyme; Carica papaya [Xue 2009]
- toxic effects on insect larvae by latex enzyme and protease activity in papaya leaves, overview; Carica papaya [Konno 2004]
- 0.059 µmol/min/mg (activity of immobilized papain dehydrated by n-propanol in low-water tert-butanol media); Carica papaya [Theppakorn 2004]
- 0.205 µmol/min/mg (substrate: casein, enzyme immobilized by covalent attachment on Sepharose 6B activated by using cyanogen bromide, pH 7.5, 23°C); Carica papaya [Homaei 2015]
- 0.232 µmol/min/mg (substrate: casein, soluble enzyme, pH 7.5, 23°C); Carica papaya [Homaei 2015]
- 1.65 µmol/min/mg (purified enzyme at pH 10.5 and 60°C); Carica papaya [Sangeetha 2006]
- 1.78 µmol/min/mg (purified enzyme, substrate chitosan); Carica papaya [Vishu Kumar 2005]
- 121 µmol/min/mg (mutant K174R/V32S, pH 6.5, 37°C); Carica papaya [Choudhury 2010]
- 125.9 µmol/min/mg (recombinant papain, in 100 mM sodium acetate and 2 mM EDTA at pH 6.5); Carica papaya [Choudhury 2009]
- 128 µmol/min/mg (wild-type, pH 6.5, 37°C); Carica papaya [Choudhury 2010]
- 130 µmol/min/mg (mutant K174R/V32S/G36S, pH 6.5, 37°C); Carica papaya [Choudhury 2010]
- 221.7 µmol/min/mg (commercial papain, in 100 mM sodium acetate and 2 mM EDTA at pH 6.5); Carica papaya [Choudhury 2009]

Function:
- adsorption properties of protein papain at the solid/liquid interfaces of different hydrophobicity (highly oriented pyrolytic graphite (HOPG), bare gold, CH3, OH, and COOH-terminated self-assembled monolayers on gold) are studied by a combined quartz crystal microbalance and atomic force microscopy techniques. Papain forms an incomplete monolayer at hydrophobic interfaces (HOPG and CH3-terminated substrate), whereas on more hydrophilic ones, a complete monolayer formation is always observed with either the onset of the formation of a second layer (bare gold substrate) or adsorption in a multilayer fashion, possibly a bilayer formation (OH-terminated substrate). The surface concentration and compact monolayer film thickness is much lower on the COOH-terminated substrate compared to other surfaces studied. This result is explained by partial dissociation of the interfacial COOH groups leading to additional electrostatic interactions between the positively charged protein domains and negatively charged carboxylate anions, as well as to local pH changes promoting protein denaturation; Carica papaya [Lachmanova 2016]
- evolution (all four major papain-like cysteine proteases (PLCPs) purified from papaya latex, including papain, chymopapain, glycyl endopeptidase and caricain, are grouped into the lineage-specific expansion branch in the subfamily III of papain-like cysteine proteases (PLCPs). Tandem duplications play the dominant role in affecting copy number of PLCPs in plants. Significant variations in size of the PLCP subfamilies among species may reflect genetic adaptation of plant species to different environments. The lineage-specific expansion of papaya PLCPs of subfamily III might have been promoted by the continuous reciprocal selective effects of herbivore attack and plant defense. Phylogenetic analysis, conserved domain identification, gene duplication analysis, and chromosomal distribution of PLCPs, overview); Carica papaya [Liu 2018]
- metabolism (papain-like cysteine proteases (PLCPs), a large group of cysteine proteases structurally related to papain, play important roles in plant development, senescence, and defense responses); Carica papaya [Liu 2018]
- physiological function (papain displays a strong anti-angiogenic effect in VEGF activated HUVEC human umbilical vein endothelial cells in vitro); Carica papaya [Mohr 2013]

Localisation:
- extracellular; Carica papaya [Liu 2018]
- extracellular (latex); Carica papaya [Naeem 2004, Vishu Kumar 2005, Konno 2004]

Source tissue:
- gene expression patterns of the papaya PLCP genes in different tissues are assessed by transcriptome sequencing and quantitative RT-PCR. Most of the papaya PLCP genes of subfamily III are expressed at high levels in leaf and green fruit tissues; Carica papaya [Liu 2018]
- commercial preparation; Carica papaya [Bratkovic 2005, Lei 2004, Diaz-Mochon 2009, Xue 2009, Su 2009]
- commercial preparation (from dried latex); Carica papaya [Naeem 2004]
- commercial preparation (from latex); Carica papaya [Vishu Kumar 2005]
- commercial preparation (papaya latex enzyme); Carica papaya [Redzynia 2009]
- fruit; Carica papaya [Cohen 1986]
- fruit (green fruit skin has the highest enzyme content, ripening decreases the enzyme level); Carica papaya [Liu 2018]
- fruit (green unripe fruit); Carica papaya [Jones 1974]
- fruit (papain from ripe fruit is investigated); Carica papaya [Esti 2013]
- fruit green unripe fruit; Carica papaya [Menard 1998]
- juice (maximal concentration is reached early in the development of the fruit); Carica papaya [Glazer 1971]
- latex; Carica papaya [Dubois 1988, Syu 1983, Burke 1974, Jones 1974, Lowe 1976, Menard 1998, Kozak 1997, Brocklehurst 1974, Brocklehurst 1973, Brocklehurst 1981, Achilles 2000a, Edwin 2002, Edwin 2000, Golan 2000, Naeem 2004, Vishu Kumar 2005, Alphey 2006, Narai-Kanayama 2008, Naeem 2006, Theodorou 2007, Haquette 2007, Sangeetha 2006, Redzynia 2009, Chu 2011, Li 2010b]
- latex; further papers [Llerena-Suster 2012, Kim 2012, Milosevic 2019]
- latex (Papaya latex is usually harvested from fruit skin of green papaya fruits by mechanical wounding); Carica papaya [Liu 2018]
- latex (estimated as a fraction of papaya latex); Carica papaya [Cornell 2009]
- latex (in leaves); Carica papaya [Konno 2004]
- latex (papain from papaya latex is investigated); Carica papaya [Esti 2013]
- leaf; Carica papaya [Liu 2018]

Post-translational modification:
- no modification nonglycosylated enzyme; Carica papaya [Menard 1998]
- proteolytic modification (the proenzyme is activated by cleavage of the prosegment); Carica papaya [Gutierrez-Gonzalez 2006]
- proteolytic modification the zymogen of papain contains a pro-peptide at the N-terminus of the catalytic domain. Pro-peptide contains residues which act as pH-sensors in zymogen activation cascade. The conserved Asp72 residue of the pro-peptide, is a highly conserved residue of the GXNXFXD motif that is an important pH sensor in the zymogen activation process and the pro-peptide part can also be a useful target of protein engineering for altering the activation pH of a protease; Carica papaya [Roy 2018]
- side-chain modification (propapain is a thio-containing but catalytically inactive protein, that is a structural isomer of papain that can be transformed into papain by thiol-disulfide interchange initiated by addition of a suitable nucleophile such as thiolate); Carica papaya [Brocklehurst 1981]
- side-chain modification (propapain is activated by intramolecular thiol-disulfide exchange which is catalyzed by cysteine); Carica papaya [Lowe 1976]
- side-chain modification the enzyme is produced as an inactive precursor; Carica papaya [Menard 1998]

References:
[Dubois 1988] Dubois, T.; Jacquet, A.; Schnek, A.G.; Looze, Y. The thiol proteinases from the latex of Carica papaya L. I. Fractionation, purification and preliminary characterization (1988), Biol. Chem. Hoppe-Seyler, 369, 733-740.
[Glazer 1971] Glazer, A.N.; Smith, E.L. Papain and other plant sulfhydryl proteolytic enzymes (1971), The Enzymes, 3rd Ed. (Boyer, P. D. , ed. ), 3, 501-546.
[Cohen 1986] Cohen, L.W.; Coghlan, V.M.; Dihel, L.C. Cloning and sequencing of papain-encoding cDNA (1986), Gene, 48, 219-227.
[Storer 1985] Storer, A.; Carey, P.R. Comparison of the kinetics and mechanism of the papain-catalyzed hydrolysis of esters and thiono esters (1985), Biochemistry, 24, 6808-6818.
[Syu 1983] Syu, W.J.; Wu, S.H.; Wang, K.T. Purification of papain by affinity chromatography (1983), J. Chromatogr., 262, 346-351.
[Burke 1974] Burke, D.E.; Lewis, S.D.; Shafer, J.A. A two-step procedure for purification of papain from extract of papaya latex (1974), Arch. Biochem. Biophys., 164, 30-36.
[Jones 1974] Jones, J.G.; Mercier, P.L. Refined papain (1974), Process Biochem., , 21-24.
[Lowe 1976] Lowe, G. The cysteine proteinases (1976), Tetrahedron, 32, 291-302.
[Blumberg 1970] Blumberg, S.; Schechter, I.; Berger, A. The purification of papain by affinity chromatography (1970), Eur. J. Biochem., 15, 97-102.
[Menard 1998] Menard, R.; Storer, A.C. Papain (1998), Handbook of proteolytic enzymes (Barrett, A. J. , Rawlings, N. D. , Woessner, J. F. , eds. ) Academic Press, , 555-557.
[Menard 1990] Menard, R.; Khouri, H.E.; Plouffe, C.; Dupras, R.; Ripoll, D.; Vernet, T.; Tessier, D.C.; Laliberte, F.; Thomas, D.Y.; Storer, A.C. A protein engineering study of the role of aspartate 158 in the catalytic mechanism of papain (1990), Biochemistry, 29, 6706-6713.
[Khouri 1991] Khouri, H.E.; Vernet, T.; Menard, R.; Parlati, F.; Laflamme, P.; Tessier, D.C.; Gour-Salin, B.; Thomas, D.Y.; Storer, A.C. Engineering of papain (1991), Biochemistry, 30, 8929-8936.
[Kozak 1997] Kozak, M.; Kozian, E.; Gronka, Z.; Jaskolski, M. Crystallization and preliminary crystallographic studies of a new form of papain from Carica papaya (1997), Acta Biochim. Pol., 44, 601-606.
[Brocklehurst 1974] Brocklehurst, K.; Carlsson, J.; Kierstan, M.P.J.; Crok, E.M. Covalent chromatography by thiol-disulfide interchange (1974), Methods Enzymol., 34B, 532-544.
[Brocklehurst 1973] Brocklehurst, K.; Carlsson, J.; Kierstan, M.P.J.; Crook, E.M. Covalent chromatography. Preparation of fully active papain from dried papaya latex (1973), Biochem. J., 133, 573-584.
[Brocklehurst 1981] Brocklehurst, K.; Baines, B.S.; Kierstan, M.P.J. Papain and other constituents of Carica papaya L (1981), Top. Enzyme Ferment. Biotechnol., 5, 262-335.
[Szabelski 2001a] Szabelski, M.; Stachowiak, K.; Wiczk, W. Influence of organic solvents on papain kinetics (2001), Acta Biochim. Pol., 48, 1197-1201.
[Szabelski 2001b] Szabelski, M.; Stachowiak, K.; Wiczk, W. Influence of Me2SO and incubation time on papain activity studied using fluorogenic substrates (2001), Acta Biochim. Pol., 48, 995-1002.
[Achilles 2000a] Achilles, K.; Schirmeister, T.; Otto, H.H. beta-Lactam derivatives as enzyme inhibitors: 1-peptidyl derivatives of 4-phenylazetidin-2-one as inhibitors of elastase and papain (2000), Arch. Pharm., 333, 243-253.
[Edwin 2002] Edwin, F.; Sharma, Y.V.; Jagannadham, M.V. Stabilization of molten globule state of papain by urea (2002), Biochem. Biophys. Res. Commun., 290, 1441-1446.
[Edwin 2000] Edwin, F.; Jagannadham, M.V. Single disulfide bond reduced papain exists in a compact intermediate state (2000), Biochim. Biophys. Acta, 1479, 69-82.
[Golan 2000] Golan, R.; Zehavi, U.; Naim, M.; Patchornik, A.; Smirnoff, P.; Herchman, M. Inhibition of Papaya latex papain by photosensitive inhibitors. 1-(4,5-dimethoxy-2-nitrophenyl)-2-nitroethene and 1,1-dicyano-2-(4,5-dimethoxy-2-nitrophenyl)-ethene (2000), J. Protein Chem., 19, 117-122.
[Naeem 2004] Naeem, A.; Khan, K.A.; Khan, R.H. Characterization of a partially folded intermediate of papain induced by fluorinated alcohols at low pH (2004), Arch. Biochem. Biophys., 432, 79-87.
[Gutierrez-Gonzalez 2006] Gutierrez-Gonzalez, L.H.; Rojo-Dominguez, A.; Cabrera-Gonzalez, N.E.; Perez-Montfort, R.; Padilla-Zuniga, A.J. Loosely packed papain prosegment displays inhibitory activity (2006), Arch. Biochem. Biophys., 446, 151-160.
[Bratkovic 2005] Bratkovic, T.; Lunder, M.; Popovic, T.; Kreft, S.; Turk, B.; Strukelj, B.; Urleb, U. Affinity selection to papain yields potent peptide inhibitors of cathepsins L, B, H, and K (2005), Biochem. Biophys. Res. Commun., 332, 897-903.
[Vishu Kumar 2005] Vishu Kumar, A.B.; Varadaraj, M.C.; Gowda, L.R.; Tharanathan, R.N. Characterization of chito-oligosaccharides prepared by chitosanolysis with the aid of papain and pronase, and their bactericidal action against Bacillus cereus and Escherichia coli (2005), Biochem. J., 391, 167-175.
[Theppakorn 2004] Theppakorn, T.; Kanasawud, P.; Halling, P.J. Activity of immobilized papain dehydrated by n-propanol in low-water media (2004), Biotechnol. Lett., 26, 133-136.
[Lei 2004] Lei, H.; Wang, W.; Chen, L.; Li, X.; Yi, B.; Deng, L. The preparation and catalytically active characterization of papain immobilized on magnetic composite microspheres (2004), Enzyme Microb. Technol., 35, 15-21.
[Konno 2004] Konno, K.; Hirayama, C.; Nakamura, M.; Tateishi, K.; Tamura, Y.; Hattori, M.; Kohno, K. Papain protects papaya tress from herbivorous insects: role of cysteine proteases in latex (2004), Plant J., 37, 370-374.
[Alphey 2006] Alphey, M.S.; Hunter, W.N. High-resolution complex of papain with remnants of a cysteine protease inhibitor derived from Trypanosoma brucei (2006), Acta Crystallogr. Sect. F, F62, 504-508.
[Narai-Kanayama 2008] Narai-Kanayama, A.; Koshino, H.; Aso, K. Mass spectrometric and kinetic studies on slow progression of papain-catalyzed polymerization of L-glutamic acid diethyl ester (2008), Biochim. Biophys. Acta, 1780, 881-891.
[Naeem 2006] Naeem, A.; Fatima, S.; Khan, R.H. Characterization of partially folded intermediates of papain in presence of cationic, anionic, and nonionic detergents at low pH (2006), Biopolymers, 83, 1-10.
[Theodorou 2007] Theodorou, L.G.; Bieth, J.G.; Papamichael, E.M. The catalytic mode of cysteine proteinases of papain (C1) family (2007), Biores. Technol., 98, 1931-1939.
[Haquette 2007] Haquette, P.; Salmain, M.; Svedlung, K.; Martel, A.; Rudolf, B.; Zakrzewski, J.; Cordier, S.; Roisnel, T.; Fosse, C.; Jaouen, G. Cysteine-specific, covalent anchoring of transition organometallic complexes to the protein papain from Carica papaya (2007), ChemBioChem, 8, 224-231.
[Sangeetha 2006] Sangeetha, K.; Abraham, T.E. Chemical modification of papain for use in alkaline medium (2006), J. Mol. Catal. B, 38, 171-177.
[Cornell 2009] Cornell, H.J.; Doherty, W.; Stelmasiak, T. Papaya latex enzymes capable of detoxification of gliadin (2009), Amino Acids, 38, 155-165.
[Diaz-Mochon 2009] Diaz-Mochon, J.J.; Planonth, S.; Bradley, M. From 10,000 to 1: Selective synthesis and enzymatic evaluation of fluorescence resonance energy transfer peptides as specific substrates for chymopapain (2009), Anal. Biochem., 384, 101-105.
[Xue 2009] Xue, Y.; Nie, H.; Zhu, L.; Li, S.; Zhang, H. Immobilization of Modified Papain with Anhydride Groups on Activated Cotton Fabric (2009), Appl. Biochem. Biotechnol., 160, 109-121.
[Su 2009] Su, S.N.; Nie, H.L.; Zhu, L.M.; Chen, T.X. Optimization of adsorption conditions of papain on dye affinity membrane using response surface methodology (2009), Biores. Technol., 100, 2336-2340.
[Redzynia 2009] Redzynia, I.; Ljunggren, A.; Bujacz, A.; Abrahamson, M.; Jaskolski, M.; Bujacz, G. Crystal structure of the parasite inhibitor chagasin in complex with papain allows identification of structural requirements for broad reactivity and specificity determinants for target proteases (2009), FEBS J., 276, 793-806.
[Choudhury 2009] Choudhury, D.; Roy, S.; Chakrabarti, C.; Biswas, S.; Dattagupta, J.K. Production and recovery of recombinant propapain with high yield (2009), Phytochemistry, 70, 465-472.
[Homaei 2010] Homaei, A.A.; Sajedi, R.H.; Sariri, R.; Seyfzadeh, S.; Stevanato, R. Cysteine enhances activity and stability of immobilized papain (2010), Amino Acids, 38, 937-942.
[Choudhury 2010] Choudhury, D.; Biswas, S.; Roy, S.; Dattagupta, J.K. Improving thermostability of papain through structure-based protein engineering (2010), Protein Eng. Des. Sel., 23, 457-467.
[Chu 2011] Chu, M.H.; Liu, K.L.; Wu, H.Y.; Yeh, K.W.; Cheng, Y.S. Crystal structure of tarocystatin-papain complex: implications for the inhibition property of group-2 phytocystatins (2011), Planta, 234, 243-254.
[Li 2010b] Li, M.; Su, E.; You, P.; Gong, X.; Sun, M.; Xu, D.; Wei, D. Purification and in situ immobilization of papain with aqueous two-phase system (2010), PLoS ONE, 5, e15168.
[Llerena-Suster 2012] Llerena-Suster, C.; Jose, C.; Collins, S.; Briand, L.; Morcelle, S. Investigation of the structure and proteolytic activity of papain inaqueous miscible organic media (2012), Process Biochem., 47, 47-56.
[Homaei 2014] Homaei, A.; Barkheh, H.; Sariri, R.; Stevanato, R. Immobilized papain on gold nanorods as heterogeneous biocatalysts (2014), Amino Acids, 46, 1649-1657.
[Kim 2012] Kim, C.J.; Lee, D.I.; Lee, C.H.; Ahn, I.S. A dityrosine-based substrate for a protease assay: application for the selective assessment of papain and chymopapain activity (2012), Anal. Chim. Acta, 723, 101-107.
[Chalabi 2014] Chalabi, M.; Khademi, F.; Yarani, R.; Mostafaie, A. Proteolytic activities of kiwifruit actinidin (Actinidia deliciosa cv. Hayward) on different fibrous and globular proteins: a comparative study of actinidin with papain (2014), Appl. Biochem. Biotechnol., 172, 4025-4037.
[Chou 2012] Chou, Y.W.; Cheng, S.C.; Lai, H.Y.; Chou, C.Y. Differential domain structure stability of the severe acute respiratory syndrome coronavirus papain-like protease (2012), Arch. Biochem. Biophys., 520, 74-80.
[Mohr 2013] Mohr, T.; Desser, L. Plant proteolytic enzyme papain abrogates angiogenic activation of human umbilical vein endothelial cells (HUVEC) in vitro (2013), BMC Complement. Altern. Med., 13, 231.
[Esti 2013] Esti, M.; Benucci, I.; Lombardelli, C.; Liburdi, K.; Garzillo, A. Papain from papaya (Carica papaya L.) fruit and latex: Preliminary characterization in alcoholic-acidic buffer for wine application (2013), Food Bioprod. Process., 91, 595-598.
[Alpay 2015] Alpay, P.; Uygun, D. Usage of immobilized papain for enzymatic hydrolysis of proteins (2015), J. Mol. Catal. B, 111, 56-63.
[Milosevic 2019] Milosevic, J.; Jankovic, B.; Prodanovic, R.; Polovic, N. Comparative stability of ficin and papain in acidic conditions and the presence of ethanol (2019), Amino Acids, 51, 829-838 .
[Lachmanova 2016] Lachmanova, S.; Kolivoska, V.; Pospisil, L.; Fanelli, N.; Hromadova, M. Adsorption of papain on solid substrates of different hydrophobicity (2016), Biointerphases, 11, 031003 .
[Liu 2018] Liu, J.; Sharma, A.; Niewiara, M.; Singh, R.; Ming, R.; Yu, Q. Papain-like cysteine proteases in Carica papaya lineage-specific gene duplication and expansion (2018), BMC Genomics, 19, 26 .
[Roy 2018] Roy, S.; Biswas, S. Asp72 of pro-peptide is an important pH sensor in the zymogen activation process of papain A structural and mechanistic insight (2018), Curr. Sci., 114, 2356-2362 .
[Homaei 2017] Homaei, A.; Samari, F. Investigation of activity and stability of papain by adsorption on multi-wall carbon nanotubes (2017), Int. J. Biol. Macromol., 105, 1630-1635 .
[Homaei 2015] Homaei, A. Enhanced activity and stability of papain immobilized on CNBr-activated sepharose (2015), Int. J. Biol. Macromol., 75, 373-377 .
[Zhang 2016] Zhang, B.; Li, P.; Zhang, H.; Fan, L.; Wang, H.; Li, X.; Tian, L.; Ali, N.; Ali, Z.; Zhang, Q. Papain/Zn3(PO4)2 hybrid nanoflower Preparation, characterization and its enhanced catalytic activity as an immobilized enzyme (2016), RSC Adv., 6, 46702-46710 .